Pathway figure: IGF-1R as an anti-cancer target—trials and tribulations
Paper: IGF-1R as an anti-cancer target—trials and tribulations. Helen X. Chen, et al. Chin J Cancer. 2013 May;32(5):242-252. PMC3845553, F1
Candidate Homo sapiens genes, from OCR of the figure and alias matching: IGF1, IGF2, IGF2R, IGF1R, PTEN, MTOR

Caption: A, the insulin receptor family includes the insulin receptor (IR) in two isoforms (IR-A and IR-B), the type 1 insulin-like growth factor receptor (IGF-1R), and the mannose 6-phosphate (M6P) receptor (IGF-2R). IR and IGF-1R are expressed as preformed dimers, either homodimers or heterodimers. IGF-2R is a non-signaling receptor that acts as a “sink” for IGF-2. Insulin binds primarily to IR-A or IR-B, but also has weak affinity for IGF-1R. IGF-1 and IGF-2 are ligands for the IGF-1R and IGF-1R/IR hybrid receptor along with IR-A. Insulin-like growth factor binding proteins (IGFBPs) bind to and prevent IGF-1 and IGF-2 from activating receptor signaling cascades. B, signaling of the IGF-1R/IR system is mediated by the insulin receptor substrate (IRS) and Shc. PI3K-AKT activation is the predominant downstream event of IGF-1R/IR, but the MAPK pathway can also be activated.
